Curated chemical-gene interactions, Comparative Toxicogenomics Database
Organism: Homo sapiens

Effects on cell and tissue processes:
- the compound results in increased negative regulation of cell population proliferation, in Macrophages, THP-1 Cells (PMID 34673087)

Compound: Pulsatilla saponin A (MeSH C000588664)
